Organism: Homo sapiens

Steps, following the curated links (steps without a link are placed after those that make their inputs):

Reaction 1: NEDD4 binds ERBB4jmAcyt1s80 dimer
Inputs: NEDD4 + ERBB4jmAcyt1s80 dimer
Outputs: ERBB4jmAcyt1s80:NEDD4
Compartment: cytosol
E3 ubiquitin ligase NEDD4 binds intracellular domain of ERBB4 isoform JM-A CYT1 (ERBB4jmAcyt1s80) produced by ERBB4 cleavage (Zeng et al. 2009).
Where:
  ERBB4jmAcyt1s80 dimer = complex of 2 p-Y1056,Y1188,Y1242-ERBB4-1(676-1308)
  p-Y1056,Y1188,Y1242-ERBB4-1(676-1308): with O4'-phospho-L-tyrosine at 1056, O4'-phospho-L-tyrosine at 1188, O4'-phospho-L-tyrosine at 1242
  ERBB4jmAcyt1s80:NEDD4 = complex of NEDD4, ERBB4jmAcyt1s80 dimer
Evidence (PubMed): 19193720
Leads to: step 2

Reaction 2: NEDD4 ubiquitinates ERBB4jmAcyt1s80 dimer
Inputs: ERBB4jmAcyt1s80:NEDD4 + ubiquitin
Outputs: Ub-ERBB4jmAcyt1s80:NEDD4
Compartment: cytosol
Catalyst: ERBB4jmAcyt1s80:NEDD4, ubiquitin-protein transferase activity (EC 6.3.2.19)
E3 ubiquitin ligase NEDD4 mediates ubiquitination of ERBB4 JM-A CYT-1 intracellular domain s80 (ERBB4jmAcyt1s80) produced by ERBB4 cleavage. This induces degradation of ERBB4jmAcyt1s80, and decreases the amount of ERBB4jmAcyt1s80 that reaches the nucleus (Zeng et al. 2009).
Where:
  ubiquitin = any of RPS27A(1-76), UBA52(1-76), UBB(1-76), UBB(77-152), UBB(153-228), UBC(1-76), UBC(77-152), UBC(153-228), UBC(229-304), UBC(305-380), UBC(381-456), UBC(457-532), UBC(533-608), UBC(609-684)
  Ub-ERBB4jmAcyt1s80:NEDD4 = complex of ERBB4jmAcyt1s80:NEDD4, ubiquitin
Evidence (PubMed): 19193720

Reaction 3: ERBB4 binds WWP1/ITCH ubiquitin ligases
Inputs: WWP1/ITCH [cytosol] + ERBB4/ERBB4m80/ERBB4s80 [cytosol]
Outputs: ERBB4/m80/s80:WWP1/ITCH [plasma membrane]
Intact ERBB4 isoforms and their membrane bound and cytosolic cleavage products, m80 and s80, bind NEDD4 family E3 ubiquitin ligases WWP1 and ITCH through WW-binding motifs in the C-tail. This interaction is independent of ligand binding and ERBB4 phosphorylation. CYT1 isoforms of ERBB4 have three WW-binding motifs: PY1, PY2 and PY3. PY2 motif is unique to CYT1 isoforms and overlaps with the PIK3R1 binding site. CYT2 isoform of ERBB4 has two WW-binding motifs: PY1 and PY3. While both CYT1 and CYT2 isoforms of ERBB4 all bind WWP1, CYT1 intracellular domain exhibits higher affinity for WWP1. Based on co-immunoprecipitation experiments in which individual WW-binding motifs of ERBB4 were mutated, Feng et al. established that PY2 had the highest affinity for WWP1, followed by PY3, while PY1 showed the lowest affinity (Omerovic et al. 2007, Feng et al. 2009).
Where:
  WWP1/ITCH = any of WWP1, ITCH
  ERBB4/ERBB4m80/ERBB4s80 = any of HER4, ERBB4m80, E4ICD
  HER4 = any of HER4 CYT-1 isoforms, ERBB4-3
  HER4 CYT-1 isoforms = any of ERBB4-1, ERBB4-2
  ERBB4m80 = any of ERBB4jmAcyt1m80 dimer, ERBB4jmAcyt2m80 dimer
  ERBB4jmAcyt1m80 dimer = complex of 2 p-Y1056,Y1188,Y1242-ERBB4-1(642-1308)
  p-Y1056,Y1188,Y1242-ERBB4-1(642-1308): with O4'-phospho-L-tyrosine at 1056, O4'-phospho-L-tyrosine at 1188, O4'-phospho-L-tyrosine at 1242
  ERBB4jmAcyt2m80 dimer = complex of 2 p-Y1172,Y1226-ERBB4-3(642-1292)
  p-Y1172,Y1226-ERBB4-3(642-1292): with O4'-phospho-L-tyrosine at 1172, O4'-phospho-L-tyrosine at 1226
  E4ICD = any of ERBB4jmAcyt1s80 dimer, ERBB4jmAcyt2s80 dimer
  ERBB4jmAcyt2s80 dimer = complex of 2 p-Y1172,Y1226-ERBB4-3(676-1292)
  p-Y1172,Y1226-ERBB4-3(676-1292): with O4'-phospho-L-tyrosine at 1172, O4'-phospho-L-tyrosine at 1226
  ERBB4/m80/s80:WWP1/ITCH = complex of WWP1/ITCH, ERBB4/ERBB4m80/ERBB4s80
Evidence (PubMed): 19047365, 17463226
Leads to: step 4

Reaction 4: ERBB4 ubiquitination by WWP1/ITCH
Inputs: ERBB4/m80/s80:WWP1/ITCH [plasma membrane] + ubiquitin [cytosol]
Outputs: Ub-ERBB4:WWP1/ITCH [plasma membrane]
Catalyst: ERBB4/m80/s80:WWP1/ITCH [plasma membrane], ubiquitin-protein transferase activity (EC 6.3.2.19)
Upon binding to ERBB4 or its cleavage products m80 and s80, NEDD4 family ligases WWP1 and ITCH ubiquitinate intact and cleaved ERBB4 and target it for degradation (Omerovic et al. 2007, Feng et al. 2009).
Where:
  Ub-ERBB4:WWP1/ITCH = complex of WWP1/ITCH, ERBB4/ERBB4m80/ERBB4s80, ubiquitin
Evidence (PubMed): 17463226, 19047365

Reaction 5: ERBB4s80 binds to SRC
Inputs: E4ICD [cytosol] + MyrG-p-Y419-SRC [plasma membrane]
Outputs: ERBB4s80:MyrG-p-Y419-SRC [plasma membrane]
SRC tyrosine kinase, activated by EGFR signaling, binds to the cleaved intracellular fragment of ERBB4, ERBB4s80 (E4ICD), released in response to ERBB4 activation by NRG1. Tyrosine phosphorylation of ERBB4s80 is needed for SRC binding. It is not clear whether tyrosine phosphorylation sites are auto-phosphorylated or phosphorylated by SRC. SRC binding prevents translocation of ERBB4s80 to the nucleus (Ishibashi et al. 2012).
Where:
  MyrG-p-Y419-SRC: with N-myristoylglycine at 2, O4'-phospho-L-tyrosine at 419
  ERBB4s80:MyrG-p-Y419-SRC = complex of E4ICD, MyrG-p-Y419-SRC
Evidence (PubMed): 23230144

Participating genes (9): ERBB4, ITCH, NEDD4, RPS27A, SRC, UBA52, UBB, UBC, WWP1

Pathway: Downregulation of ERBB4 signaling
Reactome R-HSA-1253288

Parent pathway: Signaling by ERBB4

WW-domain binding motifs in the C-tail of ERBB4 play an important role in the downregulation of ERBB4 receptor signaling, enabling the interaction of intact ERBB4, ERBB4 m80 and ERBB4 s80 with NEDD4 family of E3 ubiquitin ligases WWP1 and ITCH. The interaction of WWP1 and ITCH with intact ERBB4 is independent of receptor activation and autophosphorylation. Binding of WWP1 and ITCH ubiquitin ligases leads to ubiquitination of ERBB4 and its cleavage products, and subsequent degradation through both proteasomal and lysosomal routes (Omerovic et al. 2007, Feng et al. 2009). In addition, the s80 cleavage product of ERBB4 JM-A CYT-1 isoform is the target of NEDD4 ubiquitin ligase. NEDD4 binds ERBB4 JM-A CYT-1 s80 (ERBB4jmAcyt1s80) through its PIK3R1 interaction site and mediates ERBB4jmAcyt1s80 ubiquitination, thereby decreasing the amount of ERBB4jmAcyt1s80 that reaches the nucleus (Zeng et al. 2009).